MNXR194674: reaction in the MetaNetX namespace

Reaction: (2E)-geranyl diphosphate (MNXM100) + 3 isopentenyl diphosphate (MNXM83) = 3 diphosphate (MNXM11) + (2E,6E,10E,14E)-geranylfarnesyl diphosphate (MNXM732668)
Mass and charge balanced.
Compounds:
- (2E)-geranyl diphosphate (MNXM100; chebi:58057), C10H17O7P2, charge -3, SMILES CC(C)=CCC/C(C)=C/COP(=O)([O-])OP(=O)([O-])[O-]
- isopentenyl diphosphate (MNXM83; chebi:128769), C5H9O7P2, charge -3, SMILES C=C(C)CCOP(=O)([O-])OP(=O)([O-])[O-]
- diphosphate (MNXM11; chebi:33019), HO7P2, charge -3, SMILES [H]OP(=O)([O-])OP(=O)([O-])[O-]
- (2E,6E,10E,14E)-geranylfarnesyl diphosphate (MNXM732668; chebi:57907), C25H41O7P2, charge -3, SMILES CC(C)=CCC/C(C)=C/CC/C(C)=C/CC/C(C)=C/CC/C(C)=C/COP(=O)([O-])OP(=O)([O-])[O-]

The same reaction in each source database:
- Rhea 66856: 3 isopentenyl diphosphate + (2E)-geranyl diphosphate = (2E,6E,10E,14E)-geranylfarnesyl diphosphate + 3 diphosphate
